Pathway figure: Glance of tumor microenvironment regulated by NFKB
Paper: NF-κB signaling pathway in tumor microenvironment. Yaning Cao, et al. Front Immunol. 2024;15(NA). PMC11530992, F2
Automatic matches of the figure's words to Homo sapiens gene names (unchecked): NFKB1, IL1B, PDCD1, RPL17, ITK, SLC22A3, CHUK, IKBKB, IKBKG, IKBKE, TBK1

Caption: A glance of tumor microenvironment regulated by NF-κB. NF-κB modulates the dynamic state of the tumor microenvironment through its effects on various cells, including immune cells and myeloid cells, among others. In NK cells, the activation of the NF-κB pathway upregulates the expression of perforin and granzyme, crucial for inhibiting tumor growth and invasion. MDSCs are influenced by c-Rel-mediated IL-1 signaling, which suppresses T-cell-mediated responses and contributes to immune evasion. Furthermore, p50 or IKKβ drives TAMs towards a tumor-promoting M2 phenotype. In constrast, CyH enhance phenotype of M1 macrophages by activation of JNK/p65 signaling axis. The deletion of the NF-κB subunit c-Rel significantly reduces the generation and maintenance of activated regulatory T cells (aTregs), highlighting its essential role in immunosuppression. NF-κB(p65) also stimulates cancer-associated fibroblasts (CAFs) to enhance macrophage recruitment, neovascularization, and tumor growth via chemokines—a process that contrasts with the effects of IKKβ inhibition. IKKβ deficiency in CAFs promotes intestinal epithelial cell proliferation, inhibits tumor cell apoptosis, increases CD4+Foxp3+ regulatory T cell accumulation, and promote colonic tumor growth. Additionally, NF-κB promotes epithelial-mesenchymal transition (EMT) by inducing the transcription of factors like MMP-9,Twist and Snail, further illustrating its pivotal role in tumor progression and metastasis. CTCs, Circulating Tumor Cells; EMT, Epithelial–Mesenchymal Transition; MDSC, Myeloid-Derived Suppressor Cells; CAFs, Cancer-Associated Fibroblasts; TAMs, Tumor-Associated Macrophages; aTreg, Activated Treg cells; DCs, Dendritic Cells
